Bithionol
Homo sapiens, Comparative Toxicogenomics Database, MeSH D001735

Bithionol affects the activity of protein:
- TP53 (PMID 35435491)

Interactions in context:
- Bithionol inhibits the reaction [IYD protein results in increased metabolism of Monoiodotyrosine] (PMID 33352258)
- Bithionol inhibits the reaction [SLC22A2 protein results in increased uptake of 4-(4-dimethylaminostyryl)-1-methylpyridinium] (PMID 21599003)

Effects on cell and tissue processes:
- Bithionol affects ATP biosynthetic process, in HCT116 Cells (PMID 35435491)
- Bithionol metabolite affects ATP biosynthetic process, in HCT116 Cells (PMID 35435491)
- Bithionol results in increased response to UV-A, in Keratinocytes, Cell Line (PMID 17141480)
- [Bithionol results in increased response to UV-A] which results in increased activity of CASP3 protein, in Keratinocytes, Cell Line (PMID 17141480)
- [Bithionol results in increased response to UV-A] which results in increased cleavage of PARP1 protein, in Keratinocytes, Cell Line (PMID 17141480)
